Data on one enzyme class from the literature (BRENDA) (part 4 of 4)
Reaction: CO + H2O + 2 oxidized ferredoxin = CO2 + 2 reduced ferredoxin + 2 H+
Specific activity in Ferroglobus placidus: 0.1 µmol/min/mg (pH 7.5, 65°C) [Vorholt 1997]
Function in Ferroglobus placidus: physiological function (the enzyme is involved in autotrophic CO2 fixation, carbon monoxide dehydrogenase pathway) [Vorholt 1997]
pH optimum in Ferroglobus placidus: 7.5 (assay at) [Vorholt 1997]
Temperature optimum in Ferroglobus placidus: 65 °C (assay at) [Vorholt 1997]
Function in archaeon / bacterium: evolution (phylogenomic study of monoxide dehydrogenase/acetyl-CoA synthase (CODH/ACS) in over 6400 archaeal and bacterial genomes. The CODH/ACS complex displays astounding conservation and vertical inheritance over geological times. Rare intradomain and interdomain transfer events might tie into important functional transitions, including the acquisition of CODH/ACS in some archaeal methanogens not known to fix carbon, the tinkering of the complex in a clade of model bacterial acetogens, or emergence of archaeal-bacterial hybrid complexes. Presence of a CODH/ACS complex with at least four subunits in the last universal common ancestor. Different scenarios on the possible role of ancestral CODH/ACS are discussed) [Adam 2018]; metabolism (carbon monoxide dehydrogenase/acetyl-CoA synthase (CODH/ACS) is a five-subunit enzyme complex responsible for the carbonyl branch of the Wood-Ljungdahl (WL) pathway, considered one of the most ancient metabolisms for anaerobic carbon fixation) [Adam 2018]
Substrates and products in Roseibium aggregatum: CO + H2O + acceptor -> CO2 + reduced acceptor [Weber 2007]
Inhibitors (-) in Roseibium aggregatum: D-glucose (partially inhibited by incubation with 0.5 mM exogenous D-glucose) [Weber 2007]
Natural substrates and products in Mycobacterium sp. JC1 DSM 3803: CO + H2O + acceptor -> CO2 + reduced acceptor [Oh 2010, Song 2010]
Substrates and products in Mycobacterium sp. JC1 DSM 3803: CO + H2O + oxidized 2-(4-iodophenyl)-3-(4-nitrophenyl)-2H-tetrazolium chloride -> CO2 + reduced 2-(4-iodophenyl)-3-(4-nitrophenyl)-2H-tetrazolium chloride [Oh 2010, Song 2010]
Substrates and products in Aeropyrum pernix TB5: CO + H2O + methyl viologen -> CO2 + reduced methyl viologen + H+ [Nishimura 2010]; CO + H2O + NAD+ -> CO2 + NADH + H+ (the specific activity is increased by approximately 20% with NAD+ as the electron acceptor compared to methyl viologen) [Nishimura 2010]; CO + H2O + NADP+ -> CO2 + NADPH + H+ (the specific activity is increased by approximately 20% with NADP+ as the electron acceptor compared to methyl viologen) [Nishimura 2010]
Substrates and products in Methanosarcina thermophila TM-1: CO + H2O + FAD -> CO2 + FADH2 (at 15% of the specific activity compared to methyl viologen) [Terlesky 1986]; CO + H2O + FMN -> CO2 + FMNH2 (at 15% of the specific activity compared to methyl viologen) [Terlesky 1986]; CO + H2O + oxidized methyl viologen -> CO2 + reduced methyl viologen (no enzyme with cofactor F420) [Terlesky 1986]
Reaction and mechanism in Clostridium pasteurianum: CO + H2O + 2 oxidized ferredoxin = CO2 + 2 reduced ferredoxin + 2 H+ (CO may react with OH- rather than with H2O) [Fuchs 1986]
Substrates and products in Clostridium pasteurianum: CO + H2O + methyl viologen -> CO2 + reduced methyl viologen [Fuchs 1986]
Natural substrates and products in Autotrophic methanogenic bacterium: CO + H2O + electron acceptor -> ? (the enzyme is required for autotrophic CO2 fixation in methanogens, the enzyme is also involved in methanogenesis from acetate, not required for methanogenesis) [Bott 1985]
Specific activity in Autotrophic methanogenic bacterium: 0.4 µmol/min/mg (enzyme activity in cell extracts) [Bott 1985]
Substrates and products in Stappia carboxidovorans: CO + H2O + acceptor -> CO2 + reduced acceptor [Weber 2007]
Substrates and products in Stappia conradae: CO + H2O + acceptor -> CO2 + reduced acceptor [Weber 2007]
Substrates and products in Stappia kahanamokuae: CO + H2O + acceptor -> CO2 + reduced acceptor [Weber 2007]
Substrates and products in Stappia meyerae: CO + H2O + acceptor -> CO2 + reduced acceptor [Weber 2007]
Substrates and products in Stappia sp.: CO + H2O + acceptor -> CO2 + reduced acceptor [Weber 2007]
Substrates and products in Stappia sp. KB812: CO + H2O + acceptor -> CO2 + reduced acceptor [Weber 2007]
Substrates and products in Stappia sp. M8: CO + H2O + acceptor -> CO2 + reduced acceptor [Weber 2007]
Substrates and products in Stappia stellulata: CO + H2O + acceptor -> CO2 + reduced acceptor [Weber 2007]
Natural substrates and products in Carboxydothermus hydrogenoformans DSM 6008: CO + H2O + acceptor -> CO2 + reduced acceptor [Inoue 2011]
Substrates and products in Carboxydothermus hydrogenoformans DSM 6008: CO + H2O + methyl viologen -> CO2 + reduced methyl viologen [Inoue 2011]
Variants in Methanococcus maripaludis: more than threefold induction of enzyme activity and increase in enzyme expression, as well as pyruvate oxidoreductase activity and expression, in a mutant lacking the membrane-bound energy-conserving hydrogenase Ehb [Porat 2006]
Substrates and products in Stappia sp. KB902: CO + H2O + acceptor -> CO2 + reduced acceptor [Weber 2007]
Substrates and products in Mycobacterium sp. DSM 3803 / JC1 / Mycobacterium tuberculosis H37Ra / ATCC 25177 / Mycobacterium tuberculosis TMC 326 / H37Ra-INH-R / ATCC 35835: CO + H2O + 2-(4-iodophenyl)-3-(4-nitrophenyl)-2H-tetrazolium chloride -> CO2 + reduced 2-(4-iodophenyl)-3-(4-nitrophenyl)-2H-tetrazolium chloride [Park 2007]
Substrates and products in Carboxydothermus hydrogenoformans Z-2901 / DSM 6008: CO + H2O + methyl viologen -> CO2 + reduced methyl viologen [Ha 2007]
Substrates and products in Archaeoglobus fulgidus 7324: CO + H2O + oxidized methyl viologen -> CO2 + reduced methyl viologen [Beeder 1994]
Substrates and products in Citrobacter amalonaticus Y19: CO + H2O + oxidized methyl viologen -> CO2 + reduced methyl viologen + H+ [Sundara Sekar 2014]

Enzyme: EC 1.2.7.4: anaerobic carbon-monoxide dehydrogenase.
Protein in Ferroglobus placidus: chemolithoautotrophic [Vorholt 1997]
Protein in archaeon / bacterium: phylogenomic study of monoxide dehydrogenase/acetyl-CoA synthase (CODH/ACS) in over 6400 archaeal and bacterial genomes [Adam 2018]
Names used in archaeon / bacterium: CODH/ACS [Adam 2018]; monoxide dehydrogenase/acetyl-CoA synthase [Adam 2018]
Protein in Roseibium aggregatum: coxL (Q7X0G3) (large subunit, fragment; synonym Stappia aggregata) [Weber 2007]
Names used in Roseibium aggregatum: CODH [Weber 2007]
Protein in Mycobacterium sp. JC1 DSM 3803: studied in [Oh 2010]; cutA1 (D5G1Y2), cutB1 (D5G1Y0), cutC1 (D5G1Y1) (large, medium and small subunit) [Song 2010]
Protein in Aeropyrum pernix TB5: studied in [Nishimura 2010]
Protein in Leadbettera azotonutricia: cooS_1 (F5YDA7) [Matson 2011]
Names used in Leadbettera azotonutricia: CODH [Matson 2011]; coos [Matson 2011]; coos (gene encoding the catalytic (beta) subunit of the anaerobic CODH enzyme complex) [Matson 2011]
Protein in Treponema primitia: cooS (F5YMN6), F8TH35 [Matson 2011]
Names used in Treponema primitia: CODH [Matson 2011]; coos [Matson 2011]; coos (gene encoding the catalytic (beta) subunit of the anaerobic CODH enzyme complex) [Matson 2011]
Protein in Treponema sp.: F8TH37, F8TH38, F8TH39 [Matson 2011]
Names used in Treponema sp.: CODH [Matson 2011]; coos [Matson 2011]; coos (gene encoding the catalytic (beta) subunit of the anaerobic CODH enzyme complex) [Matson 2011]
Protein in Methanosarcina thermophila TM-1: studied in [Terlesky 1986]
Protein in Clostridium pasteurianum: studied in [Fuchs 1986]
Protein in Autotrophic methanogenic bacterium: studied in [Bott 1985]
Protein in Stappia carboxidovorans: coxL (Q7X0G6) (coxL (Q7X0G6): large subunit, fragment; strain M4) [Weber 2007]
Names used in Stappia carboxidovorans: CODH [Weber 2007]
Protein in Stappia conradae: coxL (A1E2F7) (large subunit, fragment) [Weber 2007]
Names used in Stappia conradae: CODH [Weber 2007]
Protein in Stappia kahanamokuae: coxL (A1E2G2) (large subunit, fragment) [Weber 2007]
Names used in Stappia kahanamokuae: CODH [Weber 2007]
Protein in Stappia meyerae: studied in [Weber 2007]
Names used in Stappia meyerae: CODH [Weber 2007]
Protein in Stappia sp.: coxL (Q7X0G8) (large subunit, fragment) [Weber 2007]
Names used in Stappia sp.: CODH [Weber 2007]
Protein in Stappia sp. KB812: coxL (Q7X0G9) (large subunit, fragment; strain KB812) [Weber 2007]
Names used in Stappia sp. KB812: CODH [Weber 2007]
Protein in Stappia sp. M8: coxL (Q7X0G5) (large subunit, fragment; strain M8) [Weber 2007]
Names used in Stappia sp. M8: CODH [Weber 2007]
Protein in Stappia stellulata: coxL (Q7X0G2) (large subunit, fragment) [Weber 2007]
Names used in Stappia stellulata: CODH [Weber 2007]
Protein in Carboxydothermus hydrogenoformans DSM 6008: cooS2 (Q9F8A8) [Inoue 2011]
Protein in Methanococcus maripaludis: more than threefold induction of enzyme activity and increase in enzyme expression in a mutant lacking the membrane-bound energy-conserving hydrogenase Ehb [Porat 2006]
Protein in Stappia sp. KB902: coxL (Q7X0G8) (large subunit, fragment) [Weber 2007]
Protein in Mycobacterium sp. DSM 3803 / JC1 / Mycobacterium tuberculosis H37Ra / ATCC 25177 / Mycobacterium tuberculosis TMC 326 / H37Ra-INH-R / ATCC 35835: studied in [Park 2007]
Protein in Carboxydothermus hydrogenoformans Z-2901 / DSM 6008: strain Z-2901 (DSM 6008) [Ha 2007]
Protein in Archaeoglobus fulgidus 7324: studied in [Beeder 1994]
Protein in Citrobacter amalonaticus Y19: studied in [Sundara Sekar 2014]
Protein in no activity in Methanobrevibacter ruminantium / no activity in Methanobrevibacter smithii / no activity in Methanococcus voltae / no activity in Methanospirillum hungatei: studied in [Bott 1985]
Protein in Archaeoglobus lithotrophicus TF-2: studied in [Vornolt 1995]
Protein in Ferroglobus placidus DSM 10642: chemolithoautotrophic [Vorholt 1997]
Protein in Leadbettera azotonutricia ZAS-9: cooS_1 (F5YDA7) [Matson 2011]
Protein in Treponema primitia ZAS-1: F8TH35 [Matson 2011]
Protein in Treponema primitia ZAS-2: cooS (F5YMN6) [Matson 2011]
Protein in Treponema sp. ZAS-5: F8TH37 [Matson 2011]
Protein in Treponema sp. ZAS-6: F8TH38 [Matson 2011]
Protein in Treponema sp. ZAS-8: F8TH39 [Matson 2011]
Protein in Methanosarcina barkeri DSM 800: studied in [Krzycki 1989]

References:
[Fuchs 1986] Fuchs, G. CO2 fixation in acetogenic bacteria: variations on a theme (1986), FEMS Microbiol. Rev., 39, 181-213.
[Bott 1985] Bott, M.H.; Eikmanns, B.; Thauer, R.K. Defective formation and/or utilization of carbon monoxide in H2/CO2 fermenting methanogens dependent on acetate as carbon source (1985), Arch. Microbiol., 143, 266-269.
[Porat 2006] Porat, I.; Kim, W.; Hendrickson, E.L.; Xia, Q.; Zhang, Y.; Wang, T.; Taub, F.; Moore, B.C.; Anderson, I.J.; Hackett, M.; Leigh, J.A.; Whitman, W.B. Disruption of the operon encoding Ehb hydrogenase limits anabolic CO2 assimilation in the archaeon Methanococcus maripaludis (2006), J. Bacteriol., 188, 1373-1380.
[Weber 2007] Weber, C.F.; King, G.M. Physiological, ecological, and phylogenetic characterization of Stappia, a marine CO-oxidizing bacterial genus (2007), Appl. Environ. Microbiol., 73, 1266-1276.
[Park 2007] Park, S.W.; Song, T.; Kim, S.Y.; Kim, E.; Oh, J.I.; Eom, C.Y.; Kim, Y.M. Carbon monoxide dehydrogenase in mycobacteria possesses a nitric oxide dehydrogenase activity (2007), Biochem. Biophys. Res. Commun., 362, 449-453.
[Ha 2007] Ha, S.W.; Korbas, M.; Klepsch, M.; Meyer-Klaucke, W.; Meyer, O.; Svetlitchnyi, V. Interaction of potassium cyanide with the [Ni-4Fe-5S] active site cluster of CO dehydrogenase from Carboxydothermus hydrogenoformans (2007), J. Biol. Chem., 282, 10639-10646.
[Oh 2010] Oh, J.; Park, S.; Shin, S.; Ko, I.; Han, S.; Park, S.; Song, T.; Kim, Y. Identification of trans- and cis-control elements involved in regulation of the carbon monoxide dehydrogenase genes in Mycobacterium sp. strain JC1 DSM 3803 (2010), J. Bacteriol., 192, 3925-3933.
[Song 2010] Song, T.; Park, S.; Park, S.; Kim, J.; Yu, J.; Oh II, J.; Kim, Y. Cloning and expression analysis of the duplicated genes for carbon monoxide dehydrogenase of Mycobacterium sp. strain JC1 DSM 3803 (2010), Microbiology, 156, 999-1008.
[Vornolt 1995] Vornolt, J.; Kunow, J.; Stetter, K.; Thauer, R. Enzymes and coenzymes of the carbon monoxide dehydrogenase pathway for autotrophic CO2 fixation in Archaeoglobus lithotrophicus and the lack of carbon monoxide dehydrogenase in the heterotrophic A. profundus (1995), Arch. Microbiol., 163, 112-118.
[Vorholt 1997] Vorholt, J.A.; Hafenbradl, D.; Stetter, K.O.; Thauer, R.K. Pathways of autotrophic CO2 fixation and of dissimilatory nitrate reduction to N2O in Ferroglobus placidus (1997), Arch. Microbiol., 167, 19-23.
[Beeder 1994] Beeder, J.; Nilsen, R.K.; Rosnes, J.T.; Torsvik, T.; Lien, T. Archaeoglobus fulgidus isolated from hot North Sea oil field waters (1994), Appl. Environ. Microbiol., 60, 1227-1231.
[Inoue 2011] Inoue, T.; Yoshida, T.; Wada, K.; Daifuku, T.; Fukuyama, K.; Sako, Y. A simple, large-scale overexpression method of deriving carbon monoxide dehydrogenase II from thermophilic bacterium Carboxydothermus hydrogenoformans (2011), Biosci. Biotechnol. Biochem., 75, 1392-1394.
[Nishimura 2010] Nishimura, H.; Nomura, Y.; Iwata, E.; Sato, N.; Sako, Y. Purification and characterization of carbon monoxide dehydrogenase from the aerobic hyperthermophilic archaeon Aeropyrum pernix (2010), Fish. Sci., 76, 999-1006.
[Matson 2011] Matson, E.G.; Gora, K.G.; Leadbetter, J.R. Anaerobic carbon monoxide dehydrogenase diversity in the homoacetogenic hindgut microbial communities of lower termites and the wood roach (2011), PLoS ONE, 6, e19316.
[Terlesky 1986] Terlesky, K.C.; Nelson, M.J.; Ferry, J.G. Isolation of an enzyme complex with carbon monoxide dehydrogenase activity containing corrinoid and nickel from acetate-grown Methanosarcina thermophila (1986), J. Bacteriol., 168, 1053-1058.
[Krzycki 1989] Krzycki, J.A.; Mortenson, L.E.; Prince, R.C. Paramagnetic centers of carbon monoxide dehydrogenase from aceticlastic Methanosarcina barkeri (1989), J. Biol. Chem., 264, 7217-7221.
[Sundara Sekar 2014] Sundara Sekar, B.; Mohan Raj, S.; Seol, E.; Ainala, S.; Lee, J.; Park, S. Cloning and functional expression of Citrobacter amalonaticus Y19 carbon monoxide dehydrogenase in Escherichia coli (2014), Int. J. Hydrogen Energy, 39, 15446-15454.
[Adam 2018] Adam, P.S.; Borrel, G.; Gribaldo, S. Evolutionary history of carbon monoxide dehydrogenase/acetyl-CoA synthase, one of the oldest enzymatic complexes (2018), Proc. Natl. Acad. Sci. USA, 115, E1166-E1173 .